A KEGG ortholog group

## Functional classification
KEGG Orthology (KO) > Not Included in Pathway or Brite > Unclassified: metabolism > Enzymes with EC numbers
Enzymes > 2. Transferases > 2.7  Transferring phosphorus-containing groups > 2.7.4  Phosphotransferases with a phosphate group as acceptor > 2.7.4.28  [pyruvate, water dikinase]-phosphate phosphotransferase
Enzymes > 2. Transferases > 2.7  Transferring phosphorus-containing groups > 2.7.11  Protein-serine/threonine kinases > 2.7.11.33  [pyruvate, water dikinase] kinase

Name of this ortholog: [pyruvate, water dikinase]-phosphate phosphotransferase / [pyruvate, water dikinase] kinase
KEGG ortholog K09773
Symbol: ppsR
EC: 2.7.4.28, 2.7.11.33

## Genes in model organisms
Escherichia coli K-12 MG1655: ppsR
Bacillus subtilis subsp. subtilis 168: yqfL
Pseudomonas aeruginosa PAO1: PA1769

## Cross-references
COG: COG1806

## References
Burnell JN. Cloning and characterization of Escherichia coli DUF299: a bifunctional ADP-dependent kinase--Pi-dependent pyrophosphorylase from bacteria. BMC Biochem 11:1 (2010) doi:10.1186/1471-2091-11-1
